PRC1.5c
Homo sapiens, CORUM

PCGF5 target genes were related with phenotypes like decreased startle reflex and abnormal muscle relaxation.

Functions: regulation of DNA-templated transcription; PRC1 complex
Cell line: 293T-REx cells
Purification: cosedimentation through density gradient; tandem affinity purification
Reference: PMID 22325352

Subunits (10):
- CSNK2A2 (casein kinase 2 alpha 2): Casein kinase II subunit alpha'
- PCGF5 (polycomb group ring finger 5): Polycomb group RING finger protein 5
- CSNK2B (casein kinase 2 beta): Casein kinase II subunit beta
- RNF2 (ring finger protein 2): E3 ubiquitin-protein ligase RING2
- YAF2 (YY1 associated factor 2): YY1-associated factor 2
- CSNK2A1 (casein kinase 2 alpha 1): Casein kinase II subunit alpha
- FBRS (fibrosin): Probable fibrosin-1
- AUTS2 (activator of transcription and developmental regulator AUTS2): Autism susceptibility gene 2 protein
- RING1 (ring finger protein 1): E3 ubiquitin-protein ligase RING1
- FBRSL1 (fibrosin like 1): Fibrosin-1-like protein
